tetrabenazine
Type: synthetic organic, approved drug

Targets:
- Vesicular monoamine transporter 1 [SLC18A1] (inhibitor, inhibition, non-selective; pKi 4.7; human; PMID 8643547)
- Vesicular monoamine transporter 2 [SLC18A2] (inhibitor, inhibition, non-selective; pKi 7.0; human; PMID 8643547)